Transport, peroxisomal in Homo sapiens
Subsystem of Recon3D flux-consistent model, a genome-scale metabolic model of Homo sapiens, version 3.01. It holds 154 reactions and 14 genes.

reaction | equation | compartment | EC | gene rule | PMID
ACACtx: Acetoacetate Intracellular Transport Unknown Mechanism | Acetoacetate [cytosol] <-> Acetoacetate [peroxisome] | several | - | - | -
ACALDtx: Acetaldehyde Peroxisomal Diffusion | Acetaldehyde [peroxisome] <-> Acetaldehyde [cytosol] | several | - | - | -
ADPtx: ADP Transporter, Peroxisomal | ADP [cytosol] <-> ADP [peroxisome] | several | - | - | -
ADRNCOAtx: Fatty Acid Intracellular Transport | Adrenoyl Coenzyme A [cytosol] <-> Adrenoyl Coenzyme A [peroxisome] | several | - | - | -
AKGtp: Akg Transporter, Peroxisome | 2-Oxoglutarate [cytosol] <-> 2-Oxoglutarate [peroxisome] | several | - | - | -
r1148: Active Transport | 2-Oxoglutarate [cytosol] + Isocitric Acid [peroxisome] <-> 2-Oxoglutarate [peroxisome] + Isocitric Acid [cytosol] | several | - | - | 14598172, 16919238, 17173541, 18406340, 8132483
r1147: Mitochondrial Carrier (Mc) Tcdb:2.A.29.7.2 | 2-Oxoglutarate [cytosol] + Isocitric Acid [mitochondrion] <-> 2-Oxoglutarate [mitochondrion] + Isocitric Acid [cytosol] | several | - | SLC25A1 | 14598172, 16919238, 17173541, 18406340, 8132483
HMR_6986 | Isocitric Acid [cytosol] <-> Isocitric Acid [peroxisome] | several | - | - | -
AMPtp: AMP Transporter, Peroxisome | AMP [cytosol] <-> AMP [peroxisome] | several | - | - | -
ARACHCOAtx: Fatty Acid Intracellular Transport | Arachidoyl Coenzyme A [cytosol] <-> Arachidoyl Coenzyme A [peroxisome] | several | - | - | -
ARACHDCOAtx: Fatty Acid Intracellular Transport | Arachidonoyl Coenzyme A [cytosol] <-> Arachidonoyl Coenzyme A [peroxisome] | several | - | - | -
ASPDxt: D-Aspartate Transport, Peroxisomal | D-Aspartate [peroxisome] <-> D-Aspartate [cytosol] | several | - | - | -
ATPtx: ATP Transporter, Peroxisomal | ATP [cytosol] <-> ATP [peroxisome] | several | - | - | -
C226COAtx: Fatty Acid Intracellular Transport | Cervonyl Coenzyme A [cytosol] <-> Cervonyl Coenzyme A [peroxisome] | several | - | - | -
CLPNDCOAtx: Fatty Acid Intracellular Transport | Docosa-7,10,13,16,19-All-Cis-Pentaenoyl Coenzyme A [cytosol] <-> Docosa-7,10,13,16,19-All-Cis-Pentaenoyl Coenzyme A [peroxisome] | several | - | - | -
CO2tp: CO2 Peroxisomal Transport | CO2 [cytosol] <-> CO2 [peroxisome] | several | - | - | -
COAtp: Transport of Coenzyme A, Peroxisome | CoA [cytosol] <-> CoA [peroxisome] | several | - | - | -
CRNtx: Carnitine Transport Peroxisome to Mitochondria | 4,8-Dimethylnonanoyl Carnitine [peroxisome] <-> 4,8-Dimethylnonanoyl Carnitine [mitochondrion] | several | - | - | 12814641, 15464416
DCSPTN1COAtx: Fatty Acid Intracellular Transport | (4Z,7Z,10Z,13Z,16Z)-Docosapentaenoyl Coenzyme A [cytosol] <-> (4Z,7Z,10Z,13Z,16Z)-Docosapentaenoyl Coenzyme A [peroxisome] | several | - | - | -
DGCHOLtx: Bile Acid Intracellular Transport | Glycochenodeoxycholate [peroxisome] <-> Glycochenodeoxycholate [cytosol] | several | - | - | -
DHCHOLESTANATEtm: Lipid, Flip-Flop Intracellular Transport | 3Alpha,7Alpha-Dihydroxy-5Beta-Cholestanate [mitochondrion] <-> 3Alpha,7Alpha-Dihydroxy-5Beta-Cholestanate [peroxisome] | several | - | - | 12840657
ETOHtx: Transport of Ethanol, Reversible, Peroxisomal | Ethanol [cytosol] <-> Ethanol [peroxisome] | several | - | - | -
FADH2tx: Transport of FADH2, Peroxisomal | FADH2 [cytosol] <-> FADH2 [peroxisome] | several | - | - | -
FADtx: Transport of FAD, Peroxisomal | FAD [cytosol] <-> FAD [peroxisome] | several | - | - | -
FORMCOAtx: Formyl Coenzyme A Transport | Formyl Coenzyme A [peroxisome] <-> Formyl Coenzyme A [cytosol] | several | - | - | -
FRDPtc: Lipid, Flip-Flop Intracellular Transport | Farnesyl Diphosphate [peroxisome] <-> Farnesyl Diphosphate [cytosol] | several | - | - | 12840657, 14713247, 12121718
FRDPtr: Lipid, Flip-Flop Intracellular Transport | Farnesyl Diphosphate [peroxisome] <-> Farnesyl Diphosphate [endoplasmic reticulum] | several | - | - | 12121718, 12840657, 14713247
GCHOLAtx: Bile Acid Intracellular Transport | Glycocholate [peroxisome] <-> Glycocholate [cytosol] | several | - | - | -
GLXtp: Glyoxylate Transport, Peroxisomal | Glyoxylate [cytosol] <-> Glyoxylate [peroxisome] | several | - | - | 15240345
GLYCLTtp: Transport of Glycolate  into Peroxisome | Glycolate [cytosol] -> Glycolate [peroxisome] | several | - | - | 15240345
GLYtp: Transport of Glycine, Passive, Peroxisomal | Glycine [cytosol] <-> Glycine [peroxisome] | several | - | - | 15240345
H2O2tp: Hydrogen Peroxide Peroxisomal Transport via Diffusion | Hydrogen Peroxide [cytosol] <-> Hydrogen Peroxide [peroxisome] | several | - | - | 2989289
H2Otp: H2O Transport, Peroxisomal | H2O [cytosol] <-> H2O [peroxisome] | several | - | - | -
HDD2COAtx: Transport of Trans-Hexadec-2-Enoyl Coenzyme A | Trans-Hexadec-2-Enoyl Coenzyme A [cytosol] <-> Trans-Hexadec-2-Enoyl Coenzyme A [peroxisome] | several | - | - | -
HEXCCOAtx: Fatty Acid Intracellular Transport | Hexacosanoyl Coenzyme A [cytosol] <-> Hexacosanoyl Coenzyme A [peroxisome] | several | - | - | -
HMGCOAtx: Hydroxymethylglutaryl Coenzyme A Reversible Peroxisomal Transport | Hydroxymethylglutaryl Coenzyme A [cytosol] <-> Hydroxymethylglutaryl Coenzyme A [peroxisome] | several | - | - | 14713247
HPYRtp: Hydroxypyruate Transport, Peroxisomal | 3-Hydroxypyruvate [cytosol] <-> 3-Hydroxypyruvate [peroxisome] | several | - | - | 12185464
Htx: H Transporter, Peroxisome | H+ [cytosol] <-> H+ [peroxisome] | several | - | - | -
HXANtx: Hypoxanthine Diffusion in Peroxisome | Hypoxanthine [cytosol] -> Hypoxanthine [peroxisome] | several | - | - | -
IPDPtx: Isopentenyl Diphosphate Transport, Peroxisomal | Isopentenyl Diphosphate [peroxisome] <-> Isopentenyl Diphosphate [cytosol] | several | - | - | 11111079
LGNCCOAtx: Fatty Acid Intracellular Transport | Tetracosanoyl Coenzyme A [cytosol] <-> Tetracosanoyl Coenzyme A [peroxisome] | several | - | - | -
LYStip: Transport of L-Lysine, Peroxisomal (Irreversible) | L-Lysine [cytosol] -> L-Lysine [peroxisome] | several | - | - | 6811962
NADHtpu: NADH Transporter, Peroxisome | NADH [cytosol] -> NADH [peroxisome] | several | - | - | -
NADPHtxu: Transport of NADPH, Peroxisome | NADPH [cytosol] -> NADPH [peroxisome] | several | - | - | 10521434
NADPtxu: Transport of NADP, Peroxisome | NADP+ [peroxisome] -> NADP+ [cytosol] | several | - | - | 10521434
NAtx: Sodium Transport via Diffusion (Perioxisome) | Sodium [cytosol] <-> Sodium [peroxisome] | several | - | - | -
NH4tp: Transport of Ammonium ion, Peroxisomal | Ammonium [cytosol] <-> Ammonium [peroxisome] | several | - | - | -
NRVNCCOAtx: Fatty Acid Intracellular Transport | Cis-15-Tetracosenoyl Coenzyme A [cytosol] <-> Cis-15-Tetracosenoyl Coenzyme A [peroxisome] | several | - | - | -
O2Stx: Transport of peroxide Anion via Diffusion, Peroxisomal | Superoxide [cytosol] <-> Superoxide [peroxisome] | several | - | - | 12939409
O2tp: Transport of Oxygen, Peroxisomal | Oxygen [cytosol] <-> Oxygen [peroxisome] | several | - | - | -
OCCOAtx: Fatty Acid Intracellular Transport | Octanoyl Coenzyme A (N-C8:0 Coenzyme A) [cytosol] <-> Octanoyl Coenzyme A (N-C8:0 Coenzyme A) [peroxisome] | several | - | - | -
ODECOAtx: Fatty Acid Intracellular Transport | Octadecenoyl Coenzyme A (N-C18:1 Coenzyme A) [cytosol] <-> Octadecenoyl Coenzyme A (N-C18:1 Coenzyme A) [peroxisome] | several | - | - | -
OXAtp: Oxalate Transport Out of Peroxisome | Oxalate [peroxisome] -> Oxalate [cytosol] | several | - | - | 15240345
PItx: Phosphate Transporter, Peroxisome | Orthophosphate [cytosol] <-> Orthophosphate [peroxisome] | several | - | - | -
PMTCOAtx: Fatty Acid Intracellular Transport | Palmitoyl Coenzyme A (N-C16:0 Coenzyme A) [cytosol] <-> Palmitoyl Coenzyme A (N-C16:0 Coenzyme A) [peroxisome] | several | - | - | -
PPItx: Diphosphate Transporter, Peroxisome | Diphosphate [cytosol] <-> Diphosphate [peroxisome] | several | - | - | -
PRISTANALtx: Transport of Pristanal, Peroxisomal | Pristanal [peroxisome] <-> Pristanal [cytosol] | several | - | - | 11591435
PRISTtx: Transport of Pristanic Acid, Peroxisomal | Pristanic Acid [peroxisome] <-> Pristanic Acid [cytosol] | several | - | - | 11591435
SARCStp: Transport of Sarcosine, Peroxisomal | Sarcosine [cytosol] -> Sarcosine [peroxisome] | several | - | - | -
SCP21x: Sterol Carrier Protein 2 | Phytanoyl Coenzyme A [cytosol] <-> Phytanoyl Coenzyme A [peroxisome] | several | - | SCP2 | 1703300
SCP22x: Sterol Carrier Protein 2 | 4,8 Dimethylnonanoyl Coenzyme A [cytosol] <-> 4,8 Dimethylnonanoyl Coenzyme A [peroxisome] | several | - | SCP2 | 1703300
SERtp: L-Serine Transport, Peroxisomal | L-Serine [cytosol] <-> L-Serine [peroxisome] | several | - | - | 10347152
STCOAtx: Fatty Acid Intracellular Transport | Stearoyl Coenzyme A (N-C18:0 Coenzyme A) [cytosol] <-> Stearoyl Coenzyme A (N-C18:0 Coenzyme A) [peroxisome] | several | - | - | -
SUCCtp: Succinate Transporter, Peroxisome | Succinate [cytosol] <-> Succinate [peroxisome] | several | - | - | -
TCHOLAtx: Bile Acid Intracellular Transport | Taurocholic acid [peroxisome] <-> Taurocholic acid [cytosol] | several | - | - | -
TDCHOLAtx: Bile Acid Intracellular Transport | Taurochenodeoxycholate [peroxisome] <-> Taurochenodeoxycholate [cytosol] | several | - | - | -
TETHEX3COAtx: Fatty Acid Intracellular Transport | Tetracosa-6,9,12,15,18,21-All-Cis-Hexaenoyl Coenzyme A [cytosol] <-> Tetracosa-6,9,12,15,18,21-All-Cis-Hexaenoyl Coenzyme A [peroxisome] | several | - | - | -
TETPENT3COAtx: Fatty Acid Intracellular Transport | (9Z,12Z,15Z,18Z,21Z)-Tetracosapentaenoyl Coenzyme A [cytosol] <-> (9Z,12Z,15Z,18Z,21Z)-Tetracosapentaenoyl Coenzyme A [peroxisome] | several | - | - | -
TETPENT6COAtx: Fatty Acid Intracellular Transport | Tetracosa-6,9,12,15,18-All-Cis-Pentaenoyl Coenzyme A [cytosol] <-> Tetracosa-6,9,12,15,18-All-Cis-Pentaenoyl Coenzyme A [peroxisome] | several | - | - | -
TETTET6COAtx: Fatty Acid Intracellular Transport | (9Z,12Z,15Z,18Z)-Tetracosatetraenoyl Coenzyme A [cytosol] <-> (9Z,12Z,15Z,18Z)-Tetracosatetraenoyl Coenzyme A [peroxisome] | several | - | - | -
THCHOLSTOICtm: Lipid, Flip-Flop Intracellular Transport | 3Alpha,7Alpha,12Alpha-Trihydroxy-5Beta-Cholestanoate [mitochondrion] <-> 3Alpha,7Alpha,12Alpha-Trihydroxy-5Beta-Cholestanoate [peroxisome] | several | - | - | 12840657
HMR_1623: HMR 1623 | 3Alpha,7Alpha,12Alpha-Trihydroxy-5Beta-Cholestanoate [cytosol] <-> 3Alpha,7Alpha,12Alpha-Trihydroxy-5Beta-Cholestanoate [peroxisome] | several | - | - | -
THP2Ctp: 2, 3, 4, 5-Tetrahydropyridine-2-Carboxylate Transport, Peroxisomal | 1-Piperideine-6-Carboxylate [cytosol] <-> 1-Piperideine-6-Carboxylate [peroxisome] | several | - | - | -
TMNDNCCOAtx: Fatty Acid Intracellular Transport | Eicosa-5,8,11,14,17-All-Cis-Pentaenoyl Coenzyme A [cytosol] <-> Eicosa-5,8,11,14,17-All-Cis-Pentaenoyl Coenzyme A [peroxisome] | several | - | - | -
URATEtx: Urate Export from Peroxisome | Urate [peroxisome] -> Urate [cytosol] | several | - | - | -
XANtx: Xanthine Diffusion in Peroxisome | Xanthine [cytosol] -> Xanthine [peroxisome] | several | - | - | -
r0934: Neurotransmitter:Sodium Symporter (Nss) Tcdb:2.A.22.3.3 | Taurine [cytosol] -> Taurine [peroxisome] | several | - | SLC6A6 | 11023036, 12739169, 12856180, 12883891, 1554704, 18021224, 4553030, 793184, 8725559, 8781017
r0954: Mct 1 Transport Reaction | (R)-Mevalonate [cytosol] <-> (R)-Mevalonate [peroxisome] | several | - | SLC16A1 | 17180682
r1012: Postulated Transport Reaction | H2O [endoplasmic reticulum] + 3Alpha,7Alpha-Dihydroxy-5Beta-Cholestanoyl Coenzyme A [endoplasmic reticulum] + ATP [endoplasmic reticulum] -> 3Alpha,7Alpha-Dihydroxy-5Beta-Cholestanoyl Coenzyme A [peroxisome] + ADP [endoplasmic reticulum] + H+ [endoplasmic reticulum] + Orthophosphate [endoplasmic reticulum] | several | - | - | 12543708, 17034878
HMR_1701: HMR 1701 | 3Alpha,7Alpha-Dihydroxy-5Beta-Cholestanoyl Coenzyme A [cytosol] <-> 3Alpha,7Alpha-Dihydroxy-5Beta-Cholestanoyl Coenzyme A [peroxisome] | several | - | - | 12543708
r1014: Postulated Transport Reaction | H2O [endoplasmic reticulum] + (25R)-3Alpha,7Alpha,12Alpha-Trihydroxy-5Beta-Cholestan-26-Oyl Coenzyme A [endoplasmic reticulum] + ATP [endoplasmic reticulum] -> (25R)-3Alpha,7Alpha,12Alpha-Trihydroxy-5Beta-Cholestan-26-Oyl Coenzyme A [peroxisome] + ADP [endoplasmic reticulum] + H+ [endoplasmic reticulum] + Orthophosphate [endoplasmic reticulum] | several | - | - | 12543708, 17034878
HMR_1629: 7Alpha-Hydroxycholest-4-En-3-One 12Alpha-Hydroxylase | (25R)-3Alpha,7Alpha,12Alpha-Trihydroxy-5Beta-Cholestan-26-Oyl Coenzyme A [cytosol] <-> (25R)-3Alpha,7Alpha,12Alpha-Trihydroxy-5Beta-Cholestan-26-Oyl Coenzyme A [peroxisome] | several | - | CYP8B1 | 12543708
r1019: Postulated Transport Reaction | Chenodeoxycholoyl Coenzyme A [peroxisome] <-> Chenodeoxycholoyl Coenzyme A [cytosol] | several | - | - | 10884298, 6469982
r1292: Postulated Transport Reaction | Propanoyl Coenzyme A [cytosol] <-> Propanoyl Coenzyme A [peroxisome] | several | - | - | 8584017
r1428: Free Diffusion | Dihydroxyacetone Phosphate [cytosol] <-> Dihydroxyacetone Phosphate [peroxisome] | several | - | - | 17045662
r1429: Free Diffusion | Glycerol 3-Phosphate [cytosol] <-> Glycerol 3-Phosphate [peroxisome] | several | - | - | 17045662
r2497: ATP-Binding Cassette (ABC) Tcdb:3.A.1.203.3 | H2O [cytosol] + ATP [cytosol] + Arachidonate [cytosol] -> H+ [cytosol] + ADP [cytosol] + Orthophosphate [cytosol] + Arachidonate [peroxisome] | several | - | ABCD1 | 18619829
r2499: ATP-Binding Cassette (ABC) Tcdb:3.A.1.203.3 | H2O [cytosol] + ATP [cytosol] + Propanoyl Coenzyme A [cytosol] -> H+ [cytosol] + ADP [cytosol] + Orthophosphate [cytosol] + Propanoyl Coenzyme A [peroxisome] | several | - | ABCD1 | 18619829
r2502: ATP-Binding Cassette (ABC) Tcdb:3.A.1.203.3 | H2O [cytosol] + ATP [cytosol] + Linoleic Coenzyme A [cytosol] -> H+ [cytosol] + ADP [cytosol] + Orthophosphate [cytosol] + Linoleic Coenzyme A [peroxisome] | several | - | ABCD1 | 18619829
r2503: ATP-Binding Cassette (ABC) Tcdb:3.A.1.203.3 | H2O [cytosol] + ATP [cytosol] + Arachidonoyl Coenzyme A [cytosol] -> H+ [cytosol] + ADP [cytosol] + Orthophosphate [cytosol] + Arachidonoyl Coenzyme A [peroxisome] | several | - | ABCD1 | 18619829
r2516: Major Facilitator (Mfs) Tcdb:2.A.1.13.1 | H+ [peroxisome] + (S)-Lactate [peroxisome] <-> H+ [cytosol] + (S)-Lactate [cytosol] | several | - | SLC16A1 | 12739169, 18305372
r2517: ATP-Binding Cassette (ABC) Tcdb:3.A.1.203.1 | H2O [cytosol] + ATP [cytosol] + 3Alpha,7Alpha,12Alpha-Trihydroxy-5Beta-Cholestanoate [cytosol] -> H+ [cytosol] + ADP [cytosol] + Orthophosphate [cytosol] + 3Alpha,7Alpha,12Alpha-Trihydroxy-5Beta-Cholestanoate [peroxisome] | several | - | ABCD3 | 17173541
r2518: ATP-Binding Cassette (ABC) Tcdb:3.A.1.203.1 | H2O [cytosol] + ATP [cytosol] + 3Alpha,7Alpha-Dihydroxy-5Beta-Cholestanate [cytosol] -> H+ [cytosol] + ADP [cytosol] + Orthophosphate [cytosol] + 3Alpha,7Alpha-Dihydroxy-5Beta-Cholestanate [peroxisome] | several | - | ABCD3 | 17173541
C16txc: Transport of Palmitoylcoa into Peroxisomes | H2O [cytosol] + ATP [cytosol] + Palmitoyl Coenzyme A (N-C16:0 Coenzyme A) [cytosol] -> H+ [cytosol] + ADP [cytosol] + Orthophosphate [cytosol] + Palmitoyl Coenzyme A (N-C16:0 Coenzyme A) [peroxisome] | several | - | ABCD1 | 18854420, 17039367
C2tcx: Transport of Acetylcarnitine from Peroxisomes to Cytosol | O-Acetylcarnitine [peroxisome] <-> O-Acetylcarnitine [cytosol] | several | - | SLC25A20 | -
C9BRxtc: Transport of Dimethylnonanoylcarnitine from Peroxisomes to Cytosol | 4,8-Dimethylnonanoyl Carnitine [peroxisome] <-> 4,8-Dimethylnonanoyl Carnitine [cytosol] | several | - | SLC25A20 | -
DCSPTN1COAtxc: Transport of Docosapentenoylcoa into Peroxisomes. | H2O [cytosol] + ATP [cytosol] + (4Z,7Z,10Z,13Z,16Z)-Docosapentaenoyl Coenzyme A [cytosol] -> H+ [cytosol] + ADP [cytosol] + Orthophosphate [cytosol] + (4Z,7Z,10Z,13Z,16Z)-Docosapentaenoyl Coenzyme A [peroxisome] | several | - | ABCD1 and ABCD2 | 18854420
DOCO13ECOAtxc: Transport of 13-Docosenoylcoa into Peroxisomes | H2O [cytosol] + ATP [cytosol] + 13-Docosenoyl Coenzyme A [cytosol] -> H+ [cytosol] + ADP [cytosol] + Orthophosphate [cytosol] + 13-Docosenoyl Coenzyme A [peroxisome] | several | - | ABCD1 and ABCD2 | 18854420
DOCOSCOAtxc: Transport of Behenoylcoa into Peroxisomes | H2O [cytosol] + ATP [cytosol] + Docosanoyl Coenzyme A [cytosol] -> H+ [cytosol] + ADP [cytosol] + Orthophosphate [cytosol] + Docosanoyl Coenzyme A [peroxisome] | several | - | ABCD1 and ABCD2 | 18854420
LGNCCOAtcx: Transport of Lignocericyl Coenzyme A from Cytosol to Peroxisome. | H2O [cytosol] + ATP [cytosol] + Tetracosanoyl Coenzyme A [cytosol] -> H+ [cytosol] + ADP [cytosol] + Orthophosphate [cytosol] + Tetracosanoyl Coenzyme A [peroxisome] | several | - | ABCD1 and ABCD2 | 17039367, 11248239, 18854420
NRVNCCOAtxc: Transport of Nervonylcoa into Peroxisomes | H2O [cytosol] + ATP [cytosol] + Cis-15-Tetracosenoyl Coenzyme A [cytosol] -> H+ [cytosol] + ADP [cytosol] + Orthophosphate [cytosol] + Cis-15-Tetracosenoyl Coenzyme A [peroxisome] | several | - | ABCD1 and ABCD2 | 18854420
SCP21cx: Transport of Phytanoylcoa from Cytosol to Peroxisomes. | H2O [cytosol] + ATP [cytosol] + Phytanoyl Coenzyme A [cytosol] -> H+ [cytosol] + ADP [cytosol] + Orthophosphate [cytosol] + Phytanoyl Coenzyme A [peroxisome] | several | - | ABCD3 | 11356164
STCOATxc: Transport of Stearoyl Coenzyme A from Cytosol to Peroxisomes | H2O [cytosol] + ATP [cytosol] + Stearoyl Coenzyme A (N-C18:0 Coenzyme A) [cytosol] -> H+ [cytosol] + ADP [cytosol] + Orthophosphate [cytosol] + Stearoyl Coenzyme A (N-C18:0 Coenzyme A) [peroxisome] | several | - | ABCD1 | -
STRDNCCOAtxc: Transport of Stearidonylcoa into Peroxisomes. | H2O [cytosol] + ATP [cytosol] + Stearidonoyl Coenzyme A [cytosol] -> H+ [cytosol] + ADP [cytosol] + Orthophosphate [cytosol] + Stearidonoyl Coenzyme A [peroxisome] | several | - | ABCD1 | -
LACLt: Lactate Transport | (S)-Lactate [peroxisome] -> (S)-Lactate [cytosol] | several | - | - | -
MAL_Ltx: Transport Reaction for Malate | (S)-Malate [peroxisome] <-> (S)-Malate [cytosol] | several | - | - | 17173541
NADtx: Transport of NAD into Peroxisome | NAD+ [cytosol] <-> NAD+ [peroxisome] | several | - | - | -
C03990tx: Transport of Lithocholate, Intracellular | Lithocholate [peroxisome] <-> Lithocholate [cytosol] | several | - | - | -
HXCOAtx: Transport of Hexanoate, Peroxisome | Hexanoyl Coenzyme A (N-C6:0Coenzyme A) [peroxisome] <-> Hexanoyl Coenzyme A (N-C6:0Coenzyme A) [cytosol] | several | - | - | -
LPIPECOLtx: Transport of L-Pipecolic Acid by Sodium Symport, Intracellular | Sodium [cytosol] + L-Pipecolic Acid [cytosol] <-> L-Pipecolic Acid [peroxisome] + Sodium [peroxisome] | several | - | - | 7464982
HXAt2: Transport of Hexanoate (N-C6:0), Peroxisome | Hexanoate (N-C6:0) [peroxisome] <-> Hexanoate (N-C6:0) [cytosol] | several | - | - | -
C02592tx: Transprot of Taurolithocholate, Peroxisomal | Taurolithocholate [cytosol] <-> Taurolithocholate [peroxisome] | several | - | - | -
3HADPACtxc: Transport of 3-Hydroxy-Adipate, Peroxisomal | 3-Hydroxy-Adipate [peroxisome] -> 3-Hydroxy-Adipate [cytosol] | several | - | - | 2739576
3OHSEBACtxc: Transportof 3-Hydroxy-Sebacic Acid, Peroxisomal | 3-Hydroxy-Sebacic Acid [peroxisome] -> 3-Hydroxy-Sebacic Acid [cytosol] | several | - | - | 8295400, 14708889, 1444166
3OHSUBACtxc: Transport of 3-Hydoxy-Suberic Acid, Peroxisomal | 3-Hydoxy-Suberic Acid [peroxisome] -> 3-Hydoxy-Suberic Acid [cytosol] | several | - | - | 2001377
5G2OXPTtx: Transport of 5-Guanidino-2-Oxopentanoic Acid, Peroxisomal | 5-Guanidino-2-Oxopentanoic Acid [peroxisome] <-> 5-Guanidino-2-Oxopentanoic Acid [cytosol] | several | - | - | -
5A2OPNTNtx: Transport of 5-Amino-2-Oxopentanoic Acid, Peroxisome | 5-Amino-2-Oxopentanoic Acid [peroxisome] <-> 5-Amino-2-Oxopentanoic Acid [cytosol] | several | - | - | -
ARG_Dtx: Transport of D-Arginine, Peroxisome | D-Arginine [cytosol] <-> D-Arginine [peroxisome] | several | - | - | -
HMR_1104: HMR 1104 | Leukotriene B4 [cytosol] <-> Leukotriene B4 [peroxisome] | several | - | - | -
HMR_1135: HMR 1135 | W-Carboxy Leukotriene B4 [cytosol] <-> W-Carboxy Leukotriene B4 [peroxisome] | several | - | - | -
HMR_1242: HMR 1242 | 20-COOH-10,11-Dihydro-Leukotriene B4 [cytosol] <-> 20-COOH-10,11-Dihydro-Leukotriene B4 [peroxisome] | several | - | - | -
HMR_1283: HMR 1283 | 10,11-Dihydro-12-Epi-Leukotriene B4 [cytosol] <-> 10,11-Dihydro-12-Epi-Leukotriene B4 [peroxisome] | several | - | - | -
HMR_1665: Cholate Coenzyme A Ligase | Cholate [peroxisome] -> Cholate [cytosol] | several | - | SLC27A5 or SLC27A2 | 12543708
HMR_1758: HMR 1758 | 25(R)Tetrahca Coenzyme A [cytosol] -> 25(R)Tetrahca Coenzyme A [peroxisome] | several | - | - | 12543708
HMR_1759: HMR 1759 | 3,7,24Thca Coenzyme A [cytosol] -> 3,7,24Thca Coenzyme A [peroxisome] | several | - | - | 12543708
HMR_3018: HMR 3018 | Tricosanoyl Coenzyme A [cytosol] <-> Tricosanoyl Coenzyme A [peroxisome] | several | - | ABCD1 | -
HMR_3021: HMR 3021 | 12Z,15Z,18Z,21Z-Tetracosatetraenoyl Coenzyme A [cytosol] <-> 12Z,15Z,18Z,21Z-Tetracosatetraenoyl Coenzyme A [peroxisome] | several | - | ABCD1 | -
HMR_3023: HMR 3023 | 17Z-Hexacosenoyl Coenzyme A [cytosol] -> 17Z-Hexacosenoyl Coenzyme A [peroxisome] | several | - | ABCD1 | -
HMR_3106: HMR 3106 | Acetyl Coenzyme A [cytosol] <-> Acetyl Coenzyme A [peroxisome] | several | - | - | -
HMR_3478: HMR 3478 | Phytanate [cytosol] -> Phytanate [peroxisome] | several | - | - | -
HMR_3867: HMR 3867 | Formaldehyde [cytosol] <-> Formaldehyde [peroxisome] | several | - | - | -
HMR_4790: HMR 4790 | L-Alanine [cytosol] <-> L-Alanine [peroxisome] | several | - | 8041.1 | -
HMR_9679 | Acetate [peroxisome] <-> Acetate [cytosol] | several | - | - | -
HMR_9680: Oxaloacetate transport, glycosomal | Oxaloacetate [peroxisome] <-> Oxaloacetate [cytosol] | several | - | - | -
CRNCAR3tp: Carnitine-Propcarnitine Carrier, Peroxisomal | L-Carnitine [cytosol] + O-Propanoylcarnitine [peroxisome] -> L-Carnitine [peroxisome] + O-Propanoylcarnitine [cytosol] | several | - | - | -
r0999: Facilitated Diffusion | L-Carnitine [cytosol] + L-Palmitoylcarnitine [peroxisome] <-> L-Palmitoylcarnitine [cytosol] + L-Carnitine [peroxisome] | several | - | - | 14598172, 1735445, 18406340, 1988962, 2351134, 2355017, 6361812, 7892212, 8132483
r1006: Facilitated Diffusion | L-Carnitine [peroxisome] + Malonyl-Carnitin [cytosol] -> L-Carnitine [cytosol] + Malonyl-Carnitin [peroxisome] | several | - | - | 14598172, 1735445, 18406340, 1988962, 2351134, 2355017, 6361812, 7892212, 8132483
CRNCARtp: Carnitine-Acetylcarnitine Carrier, Peroxisomal | L-Carnitine [cytosol] + O-Acetylcarnitine [peroxisome] -> O-Acetylcarnitine [cytosol] + L-Carnitine [peroxisome] | several | - | CRAT | -
C4x: Esterification of Butyrylcoa to Butyrylcarnitine for Transport | L-Carnitine + Butanoyl Coenzyme A <-> CoA + Butyryl Carnitine | peroxisome | - | CROT | 11356164
C4tcx: Transport of Bytyrylcarnitine from Peroxisomes | Butyryl Carnitine [peroxisome] <-> Butyryl Carnitine [cytosol] | several | - | SLC25A20 | -
C6COAt: Esterification of Of Hexanoylcoa for Transport into Cytosol | L-Carnitine + Hexanoyl Coenzyme A (N-C6:0Coenzyme A) <-> CoA + Hexanoyl Carnitine | peroxisome | - | CROT | -
C6CRNtcx: Transport of Hexanoylcarnitine into Cytosol | Hexanoyl Carnitine [peroxisome] <-> Hexanoyl Carnitine [cytosol] | several | - | SLC25A20 | -
CRNrtx: Reversible Transport of L-Carnitine in Peroxisome | L-Carnitine [cytosol] <-> L-Carnitine [peroxisome] | several | - | - | -
r0997: Cot Facilitated Diffusion | L-Carnitine [cytosol] + Octanoyl Carnitine [peroxisome] -> L-Carnitine [peroxisome] + Octanoyl Carnitine [cytosol] | several | - | CROT | 14598172, 1735445, 18406340, 1988962, 2351134, 2355017, 6361812, 7892212, 8132483
r1003: Facilitated Diffusion | L-Carnitine [cytosol] + Linoleyl Carnitine [peroxisome] -> L-Carnitine [peroxisome] + Linoleyl Carnitine [cytosol] | several | - | - | 14598172, 1735445, 18406340, 1988962, 2351134, 2355017, 6361812, 7892212, 8132483
r1007: Facilitated Diffusion | L-Carnitine [cytosol] + C20:4 Carnitine [endoplasmic reticulum] <-> C20:4 Carnitine [cytosol] + L-Carnitine [endoplasmic reticulum] | several | - | - | 14598172, 1735445, 18406340, 1988962, 2351134, 2355017, 6361812, 7892212, 8132483
PRISTCOAtx: Transport of Pristanoyl Coenzyme A, Peroxisomal | Pristanoyl Coenzyme A [peroxisome] <-> Pristanoyl Coenzyme A [cytosol] | several | - | - | 11591435
PRISTCOAtcx: Transport of Pristanoylcoa from Cytosol to Peroxisomes. | H2O [cytosol] + ATP [cytosol] + Pristanoyl Coenzyme A [cytosol] -> H+ [cytosol] + ADP [cytosol] + Orthophosphate [cytosol] + Pristanoyl Coenzyme A [peroxisome] | several | - | ABCD3 | 11356164
r0990: Postulated Transport Reaction | Choloyl Coenzyme A [peroxisome] <-> Choloyl Coenzyme A [cytosol] | several | - | - | 10884298, 6469982
r2501: ATP-Binding Cassette (ABC) Tcdb:3.A.1.203.3 | H2O [cytosol] + ATP [cytosol] + Choloyl Coenzyme A [cytosol] -> H+ [cytosol] + ADP [cytosol] + Orthophosphate [cytosol] + Choloyl Coenzyme A [peroxisome] | several | - | ABCD1 | 18619829
r2498: ATP-Binding Cassette (ABC) Tcdb:3.A.1.203.3 | H2O [cytosol] + ATP [cytosol] + Hexadecanoate (N-C16:0) [cytosol] -> H+ [cytosol] + ADP [cytosol] + Orthophosphate [cytosol] + Hexadecanoate (N-C16:0) [peroxisome] | several | - | ABCD1 | 18619829
HMR_9678 | Hexadecanoate (N-C16:0) [peroxisome] -> Hexadecanoate (N-C16:0) [cytosol] | several | - | - | -
ORN_Dtx: Transport of Ornithine, Peroxisomal | H+ [cytosol] + D-Ornithine [peroxisome] <-> H+ [peroxisome] + D-Ornithine [cytosol] | several | - | - | 12807890
HMR_9179: HMR 9179 | D-Ornithine [cytosol] <-> D-Ornithine [peroxisome] | several | - | - | -

Genes: CRAT, SCP2, SLC6A6, SLC16A1, CROT, SLC25A1, ABCD1, ABCD3, SLC25A20, ABCD2, CYP8B1, SLC27A5, SLC27A2, 8041.1